# sonic hedgehog
KEGG ortholog K11988
Symbol: SHH

## Pathways
  Hedgehog signaling pathway (map04340)
  Axon guidance (map04360)
  Pathways in cancer (map05200)
  Proteoglycans in cancer (map05205)
  Basal cell carcinoma (map05217)
  Gastric cancer (map05226)

## Diseases
  Holoprosencephaly (H00267)
  Solitary median maxillary central incisor syndrome (H00652)
  Microphthalmia (H01027)
  Schizencephaly (H01160)

## Functional classification
  KEGG Orthology (KO) > Brite Hierarchies > Protein families: metabolism > Peptidases and inhibitors
  KEGG Orthology (KO) > Brite Hierarchies > Protein families: signaling and cellular processes > Glycosaminoglycan binding proteins
  Peptidases and inhibitors > Cysteine peptidases > Family C46: hedgehog family
  Glycosaminoglycan binding proteins > Heparan sulfate / Heparin > Morphogens

## Genes in model organisms
  Homo sapiens (human): SHH
  Mus musculus (house mouse): Shh
  Rattus norvegicus (rat): Shh
  Danio rerio (zebrafish): shha, shhb

## Cross-references
  GO: 0005113

## References
  Lopez-Martinez A et al. Limb-patterning activity and restricted posterior localization of the amino-terminal product of Sonic hedgehog cleavage. Curr Biol 5:791-6 (1995) PMID:7583126
  Pepinsky RB et al. Mapping sonic hedgehog-receptor interactions by steric interference. J Biol Chem 275:10995-1001 (2000) doi:10.1074/jbc.275.15.10995
